# Alcloxa (JAN/USAN/INN)
KEGG drug D02708
Also called: Aluminum chlorohydroxy allantoinate; Allantolox (TN)

Properties
* Formula: C4H5N4O3. 2AlH2O2. Cl
* Exact mass: 313.9791
* Mol weight: 314.55

Efficacy
* Astringent, Keratolytic, Protectant (topical)

Classification
* Classification of Japanese OTC drugs > Agents for  urogenital organs and anus > 30 Hemorrhoid drugs for external use
* Classification of Japanese OTC drugs > Agents for integumentary system > 57 Analgesic, antipruritic, astringent, and anti-inflammatory remedies (incl. gel patches)
* Risk category of Japanese OTC drugs > Third-class OTC drugs > Inorganic and organic chemicals > Alcloxa

Cross-references
* CAS: 1317-25-5
* PubChem: 17396875
* LigandBox: D02708
* NIKKAJI: J2.222.275I
